Regulog: PdxW - Oceanospirillales/Alteromonadales
Species: Oceanospirillales/Alteromonadales
Database: RegPrecise 3
Biological process: Pyridoxine/pyridoxal homeostasis
Effector: Pyridoxal-5-phosphate
Regulator family: GntR/MocR
Regulator type: Transcription factor
Genomes: Marinobacter aqueolei (1 genes); Oceanospirillum sp. MED92 (1 genes)
Most common sites: CACTGGTCCTAT-(11)-ATCTGGGTCTTT-(2)-AGGGTATCAGAA, AACTGGGCCCAT-(12)-TATTGGATCTTT-(0)-TATAGACCTAAT

Regulated gene orthologs, most conserved first:
- pdxO (Pyridoxamine 5'-phosphate oxidase-related, FMN-binding): 2 of 2 genomes (Maqu_2952, MED92_15488)
